Reaction: cyclic- 3,4-O-oxalyl-L-threonate (MNXM11221) = cyclic-2,3-O-oxalyl-L-threonate (MNXM11222)
Mass and charge balanced.

The same reaction in each source database:
- MetaCyc: cyclic-2,3-O-oxalyl-L-threonate => cyclic- 3,4-O-oxalyl-L-threonate
- ModelSEED: 2,3-cyclic oxalyl theronolactone = 3,4-cyclic oxalyl theronolactone

Names: RXN-12872.c

Source identifiers: MetaCyc RXN-12872, ModelSEED rxn23220
MetaNetX MNXR117782
